A KEGG reference pathway (all organisms) (part 2 of 2)

Reaction sequence 17:
(1) Reaction R01067: D-Fructose 6-phosphate + D-Glyceraldehyde 3-phosphate <=> D-Erythrose 4-phosphate + D-Xylulose 5-phosphate [EC 2.2.1.1]. Catalysed by transketolase (tktA, tktB, K00615).
(2) D-Erythrose 4-phosphate + D-Fructose 6-phosphate <=> Sedoheptulose 7-phosphate + D-Glyceraldehyde 3-phosphate. Reaction R08575: Sedoheptulose 7-phosphate + D-Glyceraldehyde 3-phosphate <=> D-Erythrose 4-phosphate + D-Fructose 6-phosphate [EC 2.2.1.2]. Catalysed by transaldolase (TALDO1, talB, K00616); transaldolase / glucose-6-phosphate isomerase (tal-pgi, K13810).
(3) Reaction R01641: Sedoheptulose 7-phosphate + D-Glyceraldehyde 3-phosphate <=> D-Ribose 5-phosphate + D-Xylulose 5-phosphate [EC 2.2.1.1]. Catalysed by transketolase (tktA, tktB, K00615).
(4) D-Xylulose 5-phosphate <=> D-Ribulose 5-phosphate. Reaction R01529: D-Ribulose 5-phosphate <=> D-Xylulose 5-phosphate [EC 5.1.3.1]. Catalysed by ribulose-phosphate 3-epimerase (rpe, RPE, K01783).
(5) D-Ribulose 5-phosphate <=> D-Ribose 5-phosphate. Reaction R01056: D-Ribose 5-phosphate <=> D-Ribulose 5-phosphate [EC 5.3.1.6]. Catalysed by ribose 5-phosphate isomerase A (rpiA, K01807); ribose 5-phosphate isomerase B (rpiB, K01808).

Reaction sequence 18:
(1) L-Aspartate => 4-Phospho-L-aspartate. Reaction R00480 (lysC, thrA, metL, lysAC), as in step 1 of reaction sequence 2.
(2) 4-Phospho-L-aspartate => L-Aspartate 4-semialdehyde. Reaction R02291 (asd), as in step 2 of reaction sequence 2.
(3) L-Aspartate 4-semialdehyde => L-Homoserine. Reaction R01773 (hom, thrA, metL), as in step 3 of reaction sequence 4. Alternatively: Reaction R01775 (hom, thrA, metL), as in step 3 of reaction sequence 4.
(4) L-Homoserine => O-Phospho-L-homoserine. Reaction R01771 (thrB, thrH, thrB2), as in step 6 of reaction sequence 4.
(5) O-Phospho-L-homoserine => L-Threonine. Reaction R01466: O-Phospho-L-homoserine + H2O <=> L-Threonine + Orthophosphate [EC 4.2.3.1]. Catalysed by threonine synthase (thrC, K01733).

Reaction sequence 19:
(1) L-Glutamate => LysW-L-glutamate. Reaction R10929: L-Glutamate + alpha-Aminoadipate carrier protein LysW + ATP <=> LysW-L-glutamate + ADP + Orthophosphate [EC 6.3.2.60, 6.3.2.-]. Catalysed by glutamate---[amino group carrier protein] ligase (argX, K19412).
(2) LysW-L-glutamate => LysW-L-glutamyl 5-phosphate. Reaction R10930: LysW-L-glutamate + ATP <=> LysW-L-glutamyl 5-phosphate + ADP [EC 2.7.2.19, 2.7.2.-]. Catalysed by [amino group carrier protein]-L-2-aminoadipate/L-glutamate 6-kinase (lysZ, argB, K05828).
(3) LysW-L-glutamyl 5-phosphate => LysW-L-glutamate 5-semialdehyde. Reaction R10931: LysW-L-glutamyl 5-phosphate + NADPH + H+ <=> LysW-L-glutamate 5-semialdehyde + NADP+ + Orthophosphate [EC 1.2.1.106]. Catalysed by [amino group carrier protein]-6-phospho-L-2-aminoadipate/5-phospho-L-glutamate reductase (lysY, argC, K05829).
(4) LysW-L-glutamate 5-semialdehyde => LysW-L-ornithine. Reaction R10932: LysW-L-glutamate 5-semialdehyde + L-Glutamate <=> LysW-L-ornithine + 2-Oxoglutarate [EC 2.6.1.-]. Catalysed by [amino-group carrier protein]-gamma-(L-lysyl/L-ornithyl)-L-glutamate aminotransferase (lysJ, argD, K05830).
(5) LysW-L-ornithine => L-Ornithine. Reaction R10933: LysW-L-ornithine + H2O <=> L-Ornithine + alpha-Aminoadipate carrier protein LysW [EC 3.5.1.132]. Catalysed by [amino group carrier protein]-lysine/ornithine hydrolase (lysK, argE, K05831).

Reaction sequence 20:
(1) Reaction R05338: D-Ribulose 5-phosphate + Formaldehyde <=> D-arabino-Hex-3-ulose 6-phosphate [EC 4.1.2.43]. Catalysed by 3-hexulose-6-phosphate synthase (hxlA, K08093); bifunctional enzyme Fae/Hps (fae-hps, K13812); 3-hexulose-6-phosphate synthase / 6-phospho-3-hexuloisomerase (hps-phi, K13831).
(2) Reaction R05339: D-arabino-Hex-3-ulose 6-phosphate <=> D-Fructose 6-phosphate [EC 5.3.1.27]. Catalysed by 6-phospho-3-hexuloisomerase (hxlB, K08094); 3-hexulose-6-phosphate synthase / 6-phospho-3-hexuloisomerase (hps-phi, K13831).
(3) D-Fructose 6-phosphate <=> D-Fructose 1,6-bisphosphate. Reaction R00756: ATP + D-Fructose 6-phosphate <=> ADP + D-Fructose 1,6-bisphosphate [EC 2.7.1.11]. Catalysed by 6-phosphofructokinase 1 (pfkA, PFK, K00850); 6-phosphofructokinase 2 (pfkB, K16370); ATP-dependent phosphofructokinase / diphosphate-dependent phosphofructokinase (pfk, pfp, K21071).
(4) D-Fructose 1,6-bisphosphate <=> D-Glyceraldehyde 3-phosphate. Reaction R01068: D-Fructose 1,6-bisphosphate <=> Glycerone phosphate + D-Glyceraldehyde 3-phosphate [EC 4.1.2.13]. Catalysed by fructose 1,6-bisphosphate aldolase/phosphatase (fbp, K01622); fructose-bisphosphate aldolase, class I (ALDO, K01623); fructose-bisphosphate aldolase, class II (FBA, fbaA, K01624); fructose-bisphosphate aldolase, class I (fbaB, K11645); fructose-bisphosphate aldolase / 6-deoxy-5-ketofructose 1-phosphate synthase (K16305); fructose-bisphosphate aldolase / 2-amino-3,7-dideoxy-D-threo-hept-6-ulosonate synthase (K16306).

Reaction sequence 21:
(1) L-Glutamate => L-Glutamyl 5-phosphate. Reaction R00239: ATP + L-Glutamate <=> ADP + L-Glutamyl 5-phosphate [EC 2.7.2.11]. Catalysed by glutamate 5-kinase (proB, K00931); delta-1-pyrroline-5-carboxylate synthetase (ALDH18A1, P5CS, K12657).
(2) L-Glutamyl 5-phosphate => L-Glutamate 5-semialdehyde. Reaction R03313: L-Glutamate 5-semialdehyde + Orthophosphate + NADP+ <=> L-Glutamyl 5-phosphate + NADPH + H+ [EC 1.2.1.41]. Catalysed by glutamate-5-semialdehyde dehydrogenase (proA, K00147); delta-1-pyrroline-5-carboxylate synthetase (ALDH18A1, P5CS, K12657).
(3) L-Glutamate 5-semialdehyde => (S)-1-Pyrroline-5-carboxylate. Reaction R03314: L-Glutamate 5-semialdehyde <=> (S)-1-Pyrroline-5-carboxylate + H2O. Non-enzymatic.
(4) (S)-1-Pyrroline-5-carboxylate => L-Proline. Reaction R01251: L-Proline + NADP+ <=> (S)-1-Pyrroline-5-carboxylate + NADPH + H+ [EC 1.5.1.2]. Catalysed by pyrroline-5-carboxylate reductase (proC, K00286).

Reaction sequence 22:
(1) Pyruvate => (R)-2-Methylmalate. Reaction R07399: Acetyl-CoA + Pyruvate + H2O <=> (R)-2-Methylmalate + CoA [EC 2.3.3.21]. Catalysed by (R)-citramalate synthase (cimA, K09011).
(2) (R)-2-Methylmalate => 2-Methylmaleate. Reaction R03896: (R)-2-Methylmalate <=> 2-Methylmaleate + H2O [EC 4.2.1.35]. Catalysed by 3-isopropylmalate/(R)-2-methylmalate dehydratase large subunit (leuC, IPMI-L, K01703); 3-isopropylmalate/(R)-2-methylmalate dehydratase small subunit (leuD, IPMI-S, K01704).
(3) 2-Methylmaleate => D-erythro-3-Methylmalate. Reaction R03898: 2-Methylmaleate + H2O <=> D-erythro-3-Methylmalate [EC 4.2.1.35]. Catalysed by 3-isopropylmalate/(R)-2-methylmalate dehydratase large subunit (leuC, IPMI-L, K01703); 3-isopropylmalate/(R)-2-methylmalate dehydratase small subunit (leuD, IPMI-S, K01704).
(4) D-erythro-3-Methylmalate => 2-Oxobutanoate. Reaction R00994: 2-Oxobutanoate + CO2 + NADH + H+ <=> D-erythro-3-Methylmalate + NAD+ [EC 1.1.1.85]. Catalysed by 3-isopropylmalate dehydrogenase (leuB, IMDH, K00052).

Reaction sequence 23:
(1) 3-Phospho-D-glycerate <=> 3-Phosphonooxypyruvate. Reaction R01513: 3-Phospho-D-glycerate + NAD+ <=> 3-Phosphonooxypyruvate + NADH + H+ [EC 1.1.1.95]. Catalysed by D-3-phosphoglycerate dehydrogenase / 2-oxoglutarate reductase (serA, PHGDH, K00058).
(2) 3-Phosphonooxypyruvate <=> O-Phospho-L-serine. Reaction R04173: O-Phospho-L-serine + 2-Oxoglutarate <=> 3-Phosphonooxypyruvate + L-Glutamate [EC 2.6.1.52]. Catalysed by phosphoserine aminotransferase (serC, PSAT1, K00831); phosphoserine transaminase (K28205).
(3) O-Phospho-L-serine => L-Serine. Reaction R00582: O-Phospho-L-serine + H2O <=> L-Serine + Orthophosphate [EC 3.1.3.3]. Catalysed by phosphoserine phosphatase (serB, PSPH, K01079); phosphoserine / homoserine phosphotransferase (thrH, K02203); phosphoserine phosphatase (psp, K22305); phosphoserine phosphatase (ysaA, K25528).

Reaction sequence 24:
(1) Reaction R01715: Chorismate <=> Prephenate [EC 5.4.99.5]. Catalysed by chorismate mutase (K01850); chorismate mutase (tyrA1, K04092); chorismate mutase (pheA1, K04093); chorismate mutase (AROA1, aroA, K04516); chorismate mutase (aroH, K06208); chorismate mutase (pheB, K06209); 3-deoxy-7-phosphoheptulonate synthase / chorismate mutase (aroG, aroA, K13853); chorismate mutase / prephenate dehydratase (pheA, K14170); chorismate mutase / prephenate dehydrogenase (tyrA, K14187).
(2) Prephenate => Phenylpyruvate. Reaction R01373: Prephenate <=> Phenylpyruvate + H2O + CO2 [EC 4.2.1.51, 4.2.1.91]. Catalysed by cyclohexadienyl dehydratase (pheC, K01713); prephenate dehydratase (pheA2, K04518); arogenate/prephenate dehydratase (ADT, PDT, K05359); chorismate mutase / prephenate dehydratase (pheA, K14170).
(3) Phenylpyruvate => L-Phenylalanine. Reaction R00694: L-Phenylalanine + 2-Oxoglutarate <=> Phenylpyruvate + L-Glutamate [EC 2.6.1.1, 2.6.1.5, 2.6.1.57, 2.6.1.9]. Catalysed by aspartate aminotransferase, chloroplastic (ASP5, K00811); aspartate aminotransferase (aspB, K00812); aspartate aminotransferase (aspC, K00813); histidinol-phosphate aminotransferase (hisC, K00817); aromatic-amino-acid transaminase (tyrB, K00832); aromatic amino acid aminotransferase I / 2-aminoadipate transaminase (ARO8, K00838); aspartate aminotransferase (yhdR, K11358); aspartate aminotransferase, cytoplasmic (GOT1, AAT2, K14454); aspartate aminotransferase, mitochondrial (GOT2, K14455); bifunctional aspartate aminotransferase and glutamate/aspartate-prephenate aminotransferase (PAT, AAT, K15849).

Reaction sequence 25:
(1) Chorismate => Prephenate. Reaction R01715 (chorismate mutase, tyrA1, pheA1, AROA1, aroH, pheB, aroG, pheA, tyrA), as in step 1 of reaction sequence 24.
(2) Prephenate => 3-(4-Hydroxyphenyl)pyruvate. Reaction R01728: Prephenate + NAD+ <=> 3-(4-Hydroxyphenyl)pyruvate + CO2 + NADH + H+ [EC 1.3.1.12]. Catalysed by cyclohexadieny/prephenate dehydrogenase (tyrC, K00220); prephenate dehydrogenase (tyrA2, K04517); chorismate mutase / prephenate dehydrogenase (tyrA, K14187); cyclohexadieny/prephenate dehydrogenase / 3-phosphoshikimate 1-carboxyvinyltransferase (K24018). Alternatively: Reaction R01730: Prephenate + NADP+ <=> 3-(4-Hydroxyphenyl)pyruvate + CO2 + NADPH + H+ [EC 1.3.1.13]. Catalysed by prephenate dehydrogenase (NADP+) (TYR1, K00211).
(3) 3-(4-Hydroxyphenyl)pyruvate => L-Tyrosine. Reaction R00734: L-Tyrosine + 2-Oxoglutarate <=> 3-(4-Hydroxyphenyl)pyruvate + L-Glutamate [EC 2.6.1.1, 2.6.1.5, 2.6.1.57, 2.6.1.9]. Catalysed by aspartate aminotransferase, chloroplastic (ASP5, K00811); aspartate aminotransferase (aspB, K00812); aspartate aminotransferase (aspC, K00813); histidinol-phosphate aminotransferase (hisC, K00817); aromatic-amino-acid transaminase (tyrB, K00832); aromatic amino acid aminotransferase I / 2-aminoadipate transaminase (ARO8, K00838); aspartate aminotransferase (yhdR, K11358); aspartate aminotransferase, cytoplasmic (GOT1, AAT2, K14454); aspartate aminotransferase, mitochondrial (GOT2, K14455); bifunctional aspartate aminotransferase and glutamate/aspartate-prephenate aminotransferase (PAT, AAT, K15849).

Reaction sequence 26:
(1) Chorismate => Prephenate. Reaction R01715 (chorismate mutase, tyrA1, pheA1, AROA1, aroH, pheB, aroG, pheA, tyrA), as in step 1 of reaction sequence 24.
(2) Prephenate => L-Arogenate. Reaction R01731: Oxaloacetate + L-Arogenate <=> L-Aspartate + Prephenate [EC 2.6.1.57, 2.6.1.78]. Catalysed by aromatic-amino-acid transaminase (tyrB, K00832); bifunctional aspartate aminotransferase and glutamate/aspartate-prephenate aminotransferase (PAT, AAT, K15849).
(3) L-Arogenate => L-Tyrosine. Reaction R00732: L-Arogenate + NAD+ <=> L-Tyrosine + CO2 + NADH + H+ [EC 1.3.1.43, 1.3.1.79]. Catalysed by cyclohexadieny/prephenate dehydrogenase (tyrC, K00220); cyclohexadieny/prephenate dehydrogenase / 3-phosphoshikimate 1-carboxyvinyltransferase (K24018). Alternatively: Reaction R00733: L-Arogenate + NADP+ <=> L-Tyrosine + CO2 + NADPH + H+ [EC 1.3.1.78, 1.3.1.79]. Catalysed by arogenate dehydrogenase (NADP+), plant (TYRAAT, K15227).

Reaction sequence 27:
(1) Oxaloacetate + Acetyl-CoA => Citrate. Reaction R00351: Citrate + CoA <=> Acetyl-CoA + H2O + Oxaloacetate [EC 2.3.3.1, 2.3.3.16, 2.3.3.3, 2.3.3.5]. Catalysed by citrate synthase (CS, gltA, K01647); 2-methylcitrate synthase (prpC, K01659); citrate (Re)-synthase (K05942).
(2) Citrate => Isocitrate. Reaction R01325: Citrate <=> cis-Aconitate + H2O [EC 4.2.1.3]. Catalysed by aconitate hydratase (ACO, K01681); aconitate hydratase 2 / 2-methylisocitrate dehydratase (acnB, K01682); aconitate hydratase A / 2-methylisocitrate dehydratase (acnA, K27802). Then: Reaction R01900: Isocitrate <=> cis-Aconitate + H2O [EC 4.2.1.3]. Catalysed by aconitate hydratase (ACO, K01681); aconitate hydratase 2 / 2-methylisocitrate dehydratase (acnB, K01682); aconitate hydratase A / 2-methylisocitrate dehydratase (acnA, K27802). Alternatively: Reaction R01324: Citrate <=> Isocitrate [EC 4.2.1.3]. Catalysed by aconitate hydratase (ACO, K01681); aconitate hydratase 2 / 2-methylisocitrate dehydratase (acnB, K01682); aconitate hydratase A / 2-methylisocitrate dehydratase (acnA, K27802).
(3) Isocitrate => 2-Oxoglutarate. Reaction R01899: Isocitrate + NADP+ <=> Oxalosuccinate + NADPH + H+ [EC 1.1.1.42]. Catalysed by isocitrate dehydrogenase (IDH1, IDH2, K00031). Then: Reaction R00268: Oxalosuccinate <=> 2-Oxoglutarate + CO2 [EC 1.1.1.42]. Catalysed by isocitrate dehydrogenase (IDH1, IDH2, K00031). Alternatively: Reaction R00267: Isocitrate + NADP+ <=> 2-Oxoglutarate + CO2 + NADPH + H+ [EC 1.1.1.42]. Catalysed by isocitrate dehydrogenase (IDH1, IDH2, K00031). Alternatively: Reaction R00709: Isocitrate + NAD+ <=> 2-Oxoglutarate + CO2 + NADH + H+ [EC 1.1.1.286, 1.1.1.41]. Catalysed by isocitrate dehydrogenase (NAD+) (IDH3, K00030); isocitrate--homoisocitrate dehydrogenase (HICDH, K17753).

Reaction sequence 28:
(1) Chorismate => Prephenate. Reaction R01715 (chorismate mutase, tyrA1, pheA1, AROA1, aroH, pheB, aroG, pheA, tyrA), as in step 1 of reaction sequence 24.
(2) Prephenate => L-Arogenate. Reaction R01731 (tyrB, PAT), as in step 2 of reaction sequence 26. Alternatively: Reaction R07276: L-Arogenate + 2-Oxoglutarate <=> Prephenate + L-Glutamate [EC 2.6.1.79]. Catalysed by bifunctional aspartate aminotransferase and glutamate/aspartate-prephenate aminotransferase (PAT, AAT, K15849).
(3) L-Arogenate => L-Phenylalanine. Reaction R00691: L-Arogenate <=> L-Phenylalanine + H2O + CO2 [EC 4.2.1.51, 4.2.1.91]. Catalysed by cyclohexadienyl dehydratase (pheC, K01713); prephenate dehydratase (pheA2, K04518); arogenate/prephenate dehydratase (ADT, PDT, K05359); chorismate mutase / prephenate dehydratase (pheA, K14170).

Reaction sequence 29:
(1) L-Serine => O-Acetyl-L-serine. Reaction R00586: L-Serine + Acetyl-CoA <=> O-Acetyl-L-serine + CoA [EC 2.3.1.30]. Catalysed by serine O-acetyltransferase (cysE, K00640); serine O-acetyltransferase (cysE, K23304).
(2) O-Acetyl-L-serine + Hydrogen sulfide => L-Cysteine. Reaction R00897: O-Acetyl-L-serine + Hydrogen sulfide <=> L-Cysteine + Acetate [EC 2.5.1.47, 2.5.1.65]. Catalysed by cysteine synthase (cysK, K01738); cysteine synthase / O-phosphoserine sulfhydrylase / cystathionine beta-synthase (cysO, K10150); L-3-cyanoalanine synthase/ cysteine synthase (ATCYSC1, K13034); O-acetylhomoserine/O-acetylserine sulfhydrylase (MET17, K17069).

Reaction sequence 30:
(1) L-Serine + L-Homocysteine => L-Cystathionine. Reaction R01290: L-Serine + L-Homocysteine <=> L-Cystathionine + H2O [EC 4.2.1.22]. Catalysed by cystathionine beta-synthase (CBS, K01697); cysteine synthase / O-phosphoserine sulfhydrylase / cystathionine beta-synthase (cysO, K10150).
(2) L-Cystathionine => L-Cysteine. Reaction R01001 (CTH, mccB), as in step 6 of reaction sequence 11.

Reaction sequence 31:
(1) D-Ribose 5-phosphate => 5-Phospho-alpha-D-ribose 1-diphosphate. Reaction R01049: ATP + D-Ribose 5-phosphate <=> AMP + 5-Phospho-alpha-D-ribose 1-diphosphate [EC 2.7.6.1]. Catalysed by ribose-phosphate pyrophosphokinase (PRPS, prsA, K00948).

Reaction sequence 32:
(1) 5-Phospho-alpha-D-ribose 1-diphosphate => 1-(5-Phospho-D-ribosyl)-ATP. Reaction R01071: 1-(5-Phospho-D-ribosyl)-ATP + Diphosphate <=> ATP + 5-Phospho-alpha-D-ribose 1-diphosphate [EC 2.4.2.17]. Catalysed by ATP phosphoribosyltransferase (hisG, K00765); ATP phosphoribosyltransferase regulatory subunit (hisZ, K02502).
(2) 1-(5-Phospho-D-ribosyl)-ATP => Phosphoribosyl-AMP. Reaction R04035: 1-(5-Phospho-D-ribosyl)-ATP + H2O <=> Phosphoribosyl-AMP + Diphosphate [EC 3.6.1.31]. Catalysed by phosphoribosyl-ATP pyrophosphohydrolase (hisE, K01523); phosphoribosyl-AMP cyclohydrolase / phosphoribosyl-ATP pyrophosphohydrolase (hisIE, K11755); phosphoribosyl-ATP pyrophosphohydrolase / phosphoribosyl-AMP cyclohydrolase / histidinol dehydrogenase (HIS4, K14152).
(3) Phosphoribosyl-AMP => 5-(5-Phospho-D-ribosylaminoformimino)-1-(5-phosphoribosyl)-imidazole-4-carboxamide. Reaction R04037: Phosphoribosyl-AMP + H2O <=> 5-(5-Phospho-D-ribosylaminoformimino)-1-(5-phosphoribosyl)-imidazole-4-carboxamide [EC 3.5.4.19]. Catalysed by phosphoribosyl-AMP cyclohydrolase (hisI, K01496); phosphoribosyl-AMP cyclohydrolase / phosphoribosyl-ATP pyrophosphohydrolase (hisIE, K11755); phosphoribosyl-ATP pyrophosphohydrolase / phosphoribosyl-AMP cyclohydrolase / histidinol dehydrogenase (HIS4, K14152).
(4) Reaction R04640: 5-(5-Phospho-D-ribosylaminoformimino)-1-(5-phosphoribosyl)-imidazole-4-carboxamide <=> N-(5'-Phospho-D-1'-ribulosylformimino)-5-amino-1-(5''-phospho-D-ribosyl)-4-imidazolecarboxamide [EC 5.3.1.16]. Catalysed by phosphoribosylformimino-5-aminoimidazole carboxamide ribotide isomerase (hisA, K01814); phosphoribosyl isomerase A (priA, K24017).
(5) N-(5'-Phospho-D-1'-ribulosylformimino)-5-amino-1-(5''-phospho-D-ribosyl)-4-imidazolecarboxamide => D-erythro-1-(Imidazol-4-yl)glycerol 3-phosphate. Reaction R04558: N-(5'-Phospho-D-1'-ribulosylformimino)-5-amino-1-(5''-phospho-D-ribosyl)-4-imidazolecarboxamide + L-Glutamine <=> D-erythro-1-(Imidazol-4-yl)glycerol 3-phosphate + 1-(5'-Phosphoribosyl)-5-amino-4-imidazolecarboxamide + L-Glutamate [EC 4.3.2.10]. Catalysed by imidazole glycerol-phosphate synthase (HIS7, K01663); imidazole glycerol-phosphate synthase subunit HisF (hisF, K02500); imidazole glycerol-phosphate synthase subunit HisH (hisH, K02501).
(6) D-erythro-1-(Imidazol-4-yl)glycerol 3-phosphate => 3-(Imidazol-4-yl)-2-oxopropyl phosphate. Reaction R03457: D-erythro-1-(Imidazol-4-yl)glycerol 3-phosphate <=> 3-(Imidazol-4-yl)-2-oxopropyl phosphate + H2O [EC 4.2.1.19]. Catalysed by imidazoleglycerol-phosphate dehydratase / histidinol-phosphatase (hisB, K01089); imidazoleglycerol-phosphate dehydratase (hisB, K01693).
(7) 3-(Imidazol-4-yl)-2-oxopropyl phosphate => L-Histidinol phosphate. Reaction R03243: L-Histidinol phosphate + 2-Oxoglutarate <=> 3-(Imidazol-4-yl)-2-oxopropyl phosphate + L-Glutamate [EC 2.6.1.9]. Catalysed by histidinol-phosphate aminotransferase (hisC, K00817).
(8) L-Histidinol phosphate => L-Histidinol. Reaction R03013: L-Histidinol phosphate + H2O <=> L-Histidinol + Orthophosphate [EC 3.1.3.15]. Catalysed by imidazoleglycerol-phosphate dehydratase / histidinol-phosphatase (hisB, K01089); histidinol-phosphatase (PHP family) (hisK, hisJ, K04486); histidinol-phosphatase (hisN, K05602); inositol-phosphate phosphatase / L-galactose 1-phosphate phosphatase / histidinol-phosphatase (IMPL2, K18649); histidinol-phosphatase (K28842).
(9) L-Histidinol => L-Histidinal. Reaction R03012: L-Histidinol + NAD+ <=> L-Histidinal + NADH + H+ [EC 1.1.1.23]. Catalysed by histidinol dehydrogenase (hisD, K00013); phosphoribosyl-ATP pyrophosphohydrolase / phosphoribosyl-AMP cyclohydrolase / histidinol dehydrogenase (HIS4, K14152).
(10) L-Histidinal => L-Histidine. Reaction R01163: L-Histidinal + H2O + NAD+ <=> L-Histidine + NADH + H+ [EC 1.1.1.23]. Catalysed by histidinol dehydrogenase (hisD, K00013); phosphoribosyl-ATP pyrophosphohydrolase / phosphoribosyl-AMP cyclohydrolase / histidinol dehydrogenase (HIS4, K14152).

Reaction sequence 33:
(1) 2-Oxoglutarate + Acetyl-CoA => (R)-2-Hydroxybutane-1,2,4-tricarboxylate. Reaction R00271 (LYS21, aksA), as in step 1 of reaction sequence 16.
(2) (R)-2-Hydroxybutane-1,2,4-tricarboxylate => (Z)-But-1-ene-1,2,4-tricarboxylate. Reaction R03444 (aksD, aksE, ACO2), as in step 2 of reaction sequence 16.
(3) (Z)-But-1-ene-1,2,4-tricarboxylate => Homoisocitrate. Reaction R04371 (LYS4, aksD, aksE), as in step 3 of reaction sequence 16.
(4) Homoisocitrate => 2-Oxoadipate. Reaction R01934 (LYS12, aksF, HICDH), as in step 4 of reaction sequence 16.
(5) 2-Oxoadipate <=> L-2-Aminoadipate. Reaction R01939: L-2-Aminoadipate + 2-Oxoglutarate <=> 2-Oxoadipate + L-Glutamate [EC 2.6.1.39]. Catalysed by aromatic amino acid aminotransferase I / 2-aminoadipate transaminase (ARO8, K00838).
(6) L-2-Aminoadipate => L-2-Aminoadipate adenylate. Reaction R03098: L-2-Aminoadipate + ATP <=> L-2-Aminoadipate adenylate + Diphosphate [EC 1.2.1.95]. Catalysed by L-2-aminoadipate reductase (LYS2, K00143).
(7) L-2-Aminoadipate adenylate => alpha-Aminoadipoyl-S-acyl enzyme. Reaction R04863: L-2-Aminoadipate adenylate + Holo-Lys2 <=> alpha-Aminoadipoyl-S-acyl enzyme + AMP [EC 1.2.1.95]. Catalysed by L-2-aminoadipate reductase (LYS2, K00143).
(8) alpha-Aminoadipoyl-S-acyl enzyme => L-2-Aminoadipate 6-semialdehyde. Reaction R04390: alpha-Aminoadipoyl-S-acyl enzyme + NADPH + H+ <=> L-2-Aminoadipate 6-semialdehyde + Holo-Lys2 + NADP+ [EC 1.2.1.95]. Catalysed by L-2-aminoadipate reductase (LYS2, K00143).
(9) L-2-Aminoadipate 6-semialdehyde => N6-(L-1,3-Dicarboxypropyl)-L-lysine. Reaction R02315: N6-(L-1,3-Dicarboxypropyl)-L-lysine + NADP+ + H2O <=> L-Glutamate + L-2-Aminoadipate 6-semialdehyde + NADPH + H+ [EC 1.5.1.10]. Catalysed by saccharopine dehydrogenase (NADP+, L-glutamate forming) (LYS9, K00293); spermidine synthase / saccharopine dehydrogenase (NADP+, L-glutamate-forming) (SPE3-LYS9, K24034).
(10) N6-(L-1,3-Dicarboxypropyl)-L-lysine => L-Lysine. Reaction R00715: N6-(L-1,3-Dicarboxypropyl)-L-lysine + NAD+ + H2O <=> L-Lysine + 2-Oxoglutarate + NADH + H+ [EC 1.5.1.7]. Catalysed by saccharopine dehydrogenase (NAD+, L-lysine forming) (LYS1, K00290).

Reaction sequence 34:
(1) L-Aspartate => 4-Phospho-L-aspartate. Reaction R00480 (lysC, thrA, metL, lysAC), as in step 1 of reaction sequence 2.
(2) 4-Phospho-L-aspartate => L-Aspartate 4-semialdehyde. Reaction R02291 (asd), as in step 2 of reaction sequence 2.
(3) L-Aspartate 4-semialdehyde => L-2,4-Diaminobutanoate. Reaction R06977: L-Glutamate + L-Aspartate 4-semialdehyde <=> 2-Oxoglutarate + L-2,4-Diaminobutanoate [EC 2.6.1.76]. Catalysed by diaminobutyrate-2-oxoglutarate transaminase (ectB, dat, K00836).
(4) L-2,4-Diaminobutanoate => N(gamma)-Acetyldiaminobutyrate. Reaction R06978: L-2,4-Diaminobutanoate + Acetyl-CoA <=> N(gamma)-Acetyldiaminobutyrate + CoA [EC 2.3.1.178]. Catalysed by L-2,4-diaminobutyric acid acetyltransferase (ectA, K06718).
(5) N(gamma)-Acetyldiaminobutyrate => Ectoine. Reaction R06979: N(gamma)-Acetyldiaminobutyrate <=> H2O + Ectoine [EC 4.2.1.108]. Catalysed by L-ectoine synthase (ectC, K06720).

Further reactions:
  Pyruvate => Oxaloacetate. Reaction R00344: ATP + Pyruvate + HCO3- <=> ADP + Orthophosphate + Oxaloacetate [EC 6.4.1.1]. Catalysed by pyruvate carboxylase (PC, pyc, K01958); pyruvate carboxylase subunit A (pycA, K01959); pyruvate carboxylase subunit B (pycB, K01960).
  3-Methyl-2-oxobutanoic acid => alpha-Isopropylmalate. Reaction R01213: alpha-Isopropylmalate + CoA <=> Acetyl-CoA + 3-Methyl-2-oxobutanoic acid + H2O [EC 2.3.3.13]. Catalysed by 2-isopropylmalate synthase (leuA, IMS, K01649).
  alpha-Isopropylmalate => (2R,3S)-3-Isopropylmalate. Reaction R10170: (2R,3S)-3-Isopropylmalate <=> alpha-Isopropylmalate [EC 4.2.1.33]. Catalysed by 3-isopropylmalate dehydratase (LEU1, K01702); 3-isopropylmalate/(R)-2-methylmalate dehydratase large subunit (leuC, IPMI-L, K01703); 3-isopropylmalate/(R)-2-methylmalate dehydratase small subunit (leuD, IPMI-S, K01704).
  (2R,3S)-3-Isopropylmalate => 4-Methyl-2-oxopentanoate. Reaction R10052: (2R,3S)-3-Isopropylmalate + NAD+ <=> 4-Methyl-2-oxopentanoate + CO2 + NADH + H+ [EC 1.1.1.85]. Catalysed by 3-isopropylmalate dehydrogenase (leuB, IMDH, K00052).
  L-Aspartate <=> Oxaloacetate. Reaction R00355: L-Aspartate + 2-Oxoglutarate <=> Oxaloacetate + L-Glutamate [EC 2.6.1.1]. Catalysed by aspartate aminotransferase, chloroplastic (ASP5, K00811); aspartate aminotransferase (aspB, K00812); aspartate aminotransferase (aspC, K00813); aspartate aminotransferase (yhdR, K11358); aspartate aminotransferase, cytoplasmic (GOT1, AAT2, K14454); aspartate aminotransferase, mitochondrial (GOT2, K14455).
  L-Aspartate => L-Alanine. Reaction R00397: L-Aspartate <=> L-Alanine + CO2 [EC 4.1.1.12]. Catalysed by aspartate 4-decarboxylase (asdA, K09758).
  L-Aspartate => L-Asparagine. Reaction R00483: ATP + L-Aspartate + Ammonia <=> AMP + Diphosphate + L-Asparagine [EC 6.3.1.1, 6.3.5.4]. Catalysed by aspartate--ammonia ligase (asnA, K01914).
  L-Aspartate => L-Asparagine. Reaction R00578: ATP + L-Aspartate + L-Glutamine + H2O <=> AMP + Diphosphate + L-Asparagine + L-Glutamate [EC 6.3.5.4]. Catalysed by asparagine synthase (glutamine-hydrolysing) (asnB, ASNS, K01953).
  L-Glutamate => L-Glutamine. Reaction R00253: ATP + L-Glutamate + Ammonia <=> ADP + Orthophosphate + L-Glutamine [EC 6.3.1.2]. Catalysed by glutamine synthetase (glnA, GLUL, K01915).
  L-Glutamine => L-Glutamate. Reaction R00114: 2 L-Glutamate + NADP+ <=> L-Glutamine + 2-Oxoglutarate + NADPH + H+ [EC 1.4.1.13]. Catalysed by glutamate synthase (NADPH) large chain (gltB, K00265); glutamate synthase (NADPH) small chain (gltD, K00266).
  L-Threonine <=> Glycine. Reaction R00751: L-Threonine <=> Glycine + Acetaldehyde [EC 4.1.2.48, 4.1.2.5]. Catalysed by threonine aldolase (ltaE, THA, K01620).
  Glycine <=> L-Serine. Reaction R00945: 5,10-Methylenetetrahydrofolate + Glycine + H2O <=> Tetrahydrofolate + L-Serine [EC 2.1.2.1]. Catalysed by glycine hydroxymethyltransferase (glyA, SHMT, K00600).
  L-Serine => Pyruvate. Reaction R00220: L-Serine <=> Pyruvate + Ammonia [EC 4.3.1.17, 4.3.1.19]. Catalysed by L-serine dehydratase (sdaA, sdaB, K01752); threonine dehydratase (ilvA, tdcB, K01754); L-serine/L-threonine ammonia-lyase (SDS, SDH, K17989).
  L-Ornithine => L-Proline. Reaction R00671: L-Ornithine <=> L-Proline + Ammonia [EC 4.3.1.12]. Catalysed by ornithine cyclodeaminase (ocd, K01750).
  L-2-Aminoadipate => L-2-Aminoadipate 6-semialdehyde. Reaction R11679: L-2-Aminoadipate 6-semialdehyde + NADP+ + AMP + Diphosphate <=> L-2-Aminoadipate + NADPH + H+ + ATP [EC 1.2.1.95]. Catalysed by L-2-aminoadipate reductase (LYS2, K00143).
  2-Oxoglutarate <=> L-Glutamate. Reaction R00258: L-Alanine + 2-Oxoglutarate <=> Pyruvate + L-Glutamate [EC 2.6.1.2]. Catalysed by alanine transaminase (GPT, ALT, K00814); alanine-synthesizing transaminase (alaA, K14260); glutamate--glyoxylate aminotransferase (GGAT, K14272).
  D-Fructose 6-phosphate <=> D-Fructose 1,6-bisphosphate. Reaction R05805: ADP + D-Fructose 6-phosphate <=> AMP + D-Fructose 1,6-bisphosphate [EC 2.7.1.146]. Catalysed by ADP-dependent phosphofructokinase/glucokinase (pfkC, K00918).
  (S)-1-Pyrroline-5-carboxylate => L-Proline. Reaction R01248: L-Proline + NAD+ <=> (S)-1-Pyrroline-5-carboxylate + NADH + H+ [EC 1.5.1.2]. Catalysed by pyrroline-5-carboxylate reductase (proC, K00286).
  O-Phospho-L-serine => L-Cysteine. Reaction R07274: O-Phospho-L-serine + Hydrogen sulfide <=> L-Cysteine + Orthophosphate [EC 2.5.1.47, 2.5.1.65]. Catalysed by cysteine synthase (cysK, K01738); cysteine synthase / O-phosphoserine sulfhydrylase / cystathionine beta-synthase (cysO, K10150).
  L-Phenylalanine => L-Tyrosine. Reaction R01795: Tetrahydrobiopterin + L-Phenylalanine + Oxygen <=> Dihydrobiopterin + L-Tyrosine + H2O [EC 1.14.16.1]. Catalysed by phenylalanine-4-hydroxylase (phhA, PAH, K00500).
  O-Acetyl-L-serine => S-Sulfo-L-cysteine. Reaction R03132: O-Acetyl-L-serine + Thiosulfate <=> S-Sulfo-L-cysteine + Acetate [EC 2.5.1.144, 2.5.1.47, 2.5.1.48]. Catalysed by S-sulfo-L-cysteine synthase (O-acetyl-L-serine-dependent) (cysM, K12339); S-sulfo-L-cysteine synthase (O-acetyl-L-serine-dependent) (CS26, K22846).
  Links S-Sulfo-L-cysteine and L-Cysteine. Reaction R10409: S-Sulfo-L-cysteine + Glutaredoxin <=> L-Cysteine + Sulfite + Glutaredoxin disulfide.
  L-Histidinol => L-Histidine. Reaction R01158: L-Histidinol + 2 NAD+ + H2O <=> L-Histidine + 2 NADH + 2 H+ [EC 1.1.1.23]. Catalysed by histidinol dehydrogenase (hisD, K00013); phosphoribosyl-ATP pyrophosphohydrolase / phosphoribosyl-AMP cyclohydrolase / histidinol dehydrogenase (HIS4, K14152).
  L-Leucine <=> 4-Methyl-2-oxopentanoate. Reaction R01090: L-Leucine + 2-Oxoglutarate <=> 4-Methyl-2-oxopentanoate + L-Glutamate [EC 2.6.1.42, 2.6.1.6, 2.6.1.67]. Catalysed by branched-chain amino acid aminotransferase (ilvE, K00826).

Other orthologs on the map:
  glutamate synthase (NADH) (GLT1, K00264) [EC 1.4.1.14]

Other compounds on the map:
  CO2 (C00011)

This pathway is Biosynthesis of amino acids.
KEGG reference pathway map01230

Modules:
  Lysine biosynthesis, DAP dehydrogenase pathway, aspartate => lysine (M00526)
  Lysine biosynthesis, DAP aminotransferase pathway, aspartate => lysine (M00527)
  Valine/isoleucine biosynthesis, pyruvate => valine / 2-oxobutanoate => isoleucine (M00019)
  Serine biosynthesis, glycerate-3P => serine (M00020)
  Cysteine biosynthesis, serine => cysteine (M00021)
  Shikimate pathway, phosphoenolpyruvate + erythrose-4P => chorismate (M00022)
  Tryptophan biosynthesis, chorismate => tryptophan (M00023)
  Phenylalanine biosynthesis, chorismate => phenylpyruvate => phenylalanine (M00024)
  Tyrosine biosynthesis, chorismate => HPP => tyrosine (M00025)
  Histidine biosynthesis, PRPP => histidine (M00026)
  Ornithine biosynthesis, glutamate => ornithine (M00028)
  Urea cycle (M00029)
  Lysine biosynthesis, AAA pathway, 2-oxoglutarate => 2-aminoadipate => lysine (M00030)
  Lysine biosynthesis, mediated by LysW, 2-aminoadipate => lysine (M00031)
  Ectoine biosynthesis, aspartate => ectoine (M00033)
  Tyrosine biosynthesis, chorismate => arogenate => tyrosine (M00040)
  Cysteine biosynthesis, homocysteine + serine => cysteine (M00338)
  Formaldehyde assimilation, ribulose monophosphate pathway (M00345)
  Citrate cycle, first carbon oxidation, oxaloacetate => 2-oxoglutarate (M00010)
  Glycolysis, core module involving three-carbon compounds (M00002)
  PRPP biosynthesis, ribose-5P => PRPP (M00005)
  Lysine biosynthesis, 2-oxoglutarate => 2-oxoadipate (M00433)
  Lysine biosynthesis, acetyl-DAP pathway, aspartate => lysine (M00525)
  Pentose phosphate pathway, non-oxidative phase, fructose-6P => ribose-5P (M00007)
  Proline biosynthesis, glutamate => proline (M00015)
  Lysine biosynthesis, succinyl-DAP pathway, aspartate => lysine (M00016)
  Methionine biosynthesis, aspartate => homoserine => methionine (M00017)
  Threonine biosynthesis, aspartate => homoserine => threonine (M00018)
  Ornithine biosynthesis, mediated by LysW, glutamate => ornithine (M00763)
  Isoleucine biosynthesis, pyruvate => 2-oxobutanoate (M00535)
  2-Oxocarboxylic acid chain extension, 2-oxoglutarate => 2-oxoadipate => 2-oxopimelate => 2-oxosuberate (M00608)
  Isoleucine biosynthesis, threonine => 2-oxobutanoate => isoleucine (M00570)
  Pentose phosphate pathway, archaea, fructose-6P => ribose-5P (M00580)
  Leucine biosynthesis, 2-oxoisovalerate => 2-oxoisocaproate (M00432)
  Cysteine biosynthesis, methionine => cysteine (M00609)
  Arginine biosynthesis, ornithine => arginine (M00844)
  Arginine biosynthesis, glutamate => acetylcitrulline => arginine (M00845)
  Phenylalanine biosynthesis, chorismate => arogenate => phenylalanine (M00910)
